A glycan

Properties:
- Mass: 324.3 (Ser/Thr)
- Composition: (Gal)2 (Ser/Thr)1

Name of this glycan: (Gal)2 (Ser/Thr)1
KEGG glycan G11090

Cross-references:
- CCSD
- GlyTouCan: G08539FO
- JCGGDB: JCGG-STR027572
